Organism: Acinetobacter baumannii (strain ATCC 19606 / DSM 30007 / JCM 6841 / CCUG 19606 / CIP 70.34 / NBRC 109757 / NCIMB 12457 / NCTC 12156 / 81)

Member: Carnitine monooxygenase oxygenase subunit, gene cntA, UniProt D0C9N6, EC 1.14.13.239
  (R)-carnitine + NADH + O2 + H(+) = (3R)-3-hydroxy-4-oxobutanoate + trimethylamine + NAD(+) + H2O [RHEA:55396] PMID:24591617
  (R)-carnitine + NADPH + O2 + H(+) = (3R)-3-hydroxy-4-oxobutanoate + trimethylamine + NADP(+) + H2O [RHEA:55368] PMID:24591617
  Cofactors: [2Fe-2S] cluster, Fe cation
  Function: Converts carnitine to trimethylamine and malic semialdehyde.
  Evidence for the pathway: experimental (PMID:24591617)
Member: Carnitine monooxygenase reductase subunit, gene cntB, UniProt D0C9N8, EC 1.14.13.239
  (R)-carnitine + NADH + O2 + H(+) = (3R)-3-hydroxy-4-oxobutanoate + trimethylamine + NAD(+) + H2O [RHEA:55396] PMID:24591617
  (R)-carnitine + NADPH + O2 + H(+) = (3R)-3-hydroxy-4-oxobutanoate + trimethylamine + NADP(+) + H2O [RHEA:55368] PMID:24591617
  Cofactors: FMN, [2Fe-2S] cluster
  Function: Converts carnitine to trimethylamine and malic semialdehyde.
  Evidence for the pathway: experimental (PMID:24591617)

Pathway: carnitine metabolism (amine and polyamine metabolism) in Acinetobacter baumannii (strain ATCC 19606 / DSM 30007 / JCM 6841 / CCUG 19606 / CIP 70.34 / NBRC 109757 / NCIMB 12457 / NCTC 12156 / 81).
